# Importin-13 (gene IPO13, UniProt O94829, HMDBP08464, locus 1p34.1); also called Imp13, Kap13, Karyopherin-13, Ran-binding protein 13, RanBP13

Organism: Homo sapiens
Location: Nucleus; Cytoplasm
General function: Involved in binding
Specific function: Functions in nuclear protein import as nuclear transport receptor. Serves as receptor for nuclear localization signals (NLS) in cargo substrates. Is thought to mediate docking of the importin/substrate complex to the nuclear pore complex (NPC) through binding to nucleoporin and the complex is subsequently translocated through the pore by an energy requiring, Ran- dependent mechanism. At the nucleoplasmic side of the NPC, Ran binds to the importin, the importin/substrate complex dissociates and importin is re-exported from the nucleus to the cytoplasm where GTP hydrolysis releases Ran. The directionality of nuclear import is thought to be conferred by an asymmetric distribution of the GTP- and GDP-bound forms of Ran between the cytoplasm and nucleus. Mediates the nuclear import of UBC9, the RBM8A/MAGOH complex, PAX6 and probably other members of the paired homeobox family. Also mediates nuclear export of eIF-1A, and the cytoplasmic release of eIF-1A is triggered by the loading of import substrates onto IPO13
Domains: IBN_N (PF03810), Xpo1 (PF08389)

## Associated metabolites
Guanosine triphosphate

## Gene Ontology
Function: binding; transporter activity; substrate-specific transporter activity; protein transporter activity
Process: establishment of localization; transport; protein transport; intracellular protein transport

## References
PMID 14702039, PMID 15489334, PMID 16710414, PMID 17974005, PMID 9872452, PMID 11447110, PMID 15143176, PMID 10745026